ScrR regulon
Burkholderia mallei ATCC 23344, RegPrecise 3

Biological process: Sucrose utilization
Effector: Sucrose
Regulator family: LacI
Regulator locus tag: BMAA0467
Regulog: ScrR - Burkholderia
Regulator type: Transcription factor
Regulation mode: repressor
Size: 3 genes in 2 operons
Method: comparative genomics reconstruction; positions are relative to the first gene's start codon

Regulated operons:
Operon scrR
  Sites: TATCCAAACCGGTTTGGATG at -144 (score 6.8); AATTCAAACCGGTTTGGGCG at -122 (score 6.1)
  scrR (BMAA0467): Sucrose utilization transcriptional regulator ScrR, LacI family
Operon sacB-scrB
  Sites: CGCCCAAACCGGTTTGAATT at -92 (score 6.1); CATCCAAACCGGTTTGGATA at -70 (score 6.8)
  sacB (BMAA0466): Levansucrase (EC 2.4.1.10)
  scrB (BMAA0465): Sucrose hydrolase (EC 3.2.1.26)
